lead acetate (part 2 of 8)
Rattus norvegicus, Comparative Toxicogenomics Database, MeSH C008261

- monoisoamyl-2,3-dimercaptosuccinate inhibits the reaction [sodium arsenite promotes the reaction [lead acetate results in increased expression of CASP3 mRNA]] (PMID 23906897)
- Plant Oils inhibits the reaction [lead acetate results in increased expression of CASP3 protein] (PMID 30251767)
- Plant Preparations inhibits the reaction [lead acetate results in increased expression of CASP3 mRNA] (PMID 30703413)
- Plant Preparations inhibits the reaction [lead acetate results in increased expression of CASP3 protein] (PMID 30703413)
- Resveratrol inhibits the reaction [[lead acetate results in increased abundance of Lead] which results in increased expression of CASP3 protein] (PMID 33978298)
- sinapinic acid inhibits the reaction [lead acetate results in increased expression of CASP3 mRNA] (PMID 37471654, 38530053)
- [sodium arsenite co-treated with lead acetate co-treated with Cadmium Chloride] results in increased expression of CASP3 protein modified form (PMID 23680456)
- sodium arsenite promotes the reaction [lead acetate results in increased expression of CASP3 mRNA] (PMID 23906897)
- sodium bisulfide inhibits the reaction [lead acetate results in increased expression of CASP3 protein] (PMID 30980911)
- sodium boranocarbonate inhibits the reaction [lead acetate results in increased expression of CASP3 protein] (PMID 30980911)
- Carbenoxolone promotes the reaction [[lead acetate results in increased abundance of Lead] which results in increased cleavage of CASP9 protein] (PMID 33242459)
- IL1RN protein inhibits the reaction [[sodium arsenite co-treated with Cadmium Chloride co-treated with lead acetate] results in increased cleavage of CASP9 protein] (PMID 26396915)
- lead acetate promotes the reaction [sodium arsenite results in increased expression of CASP9 mRNA] (PMID 23906897)
- [lead acetate results in increased abundance of Lead] which results in increased cleavage of CASP9 protein (PMID 33242459)
- monoisoamyl-2,3-dimercaptosuccinate inhibits the reaction [lead acetate promotes the reaction [sodium arsenite results in increased expression of CASP9 mRNA]] (PMID 23906897)
- monoisoamyl-2,3-dimercaptosuccinate inhibits the reaction [lead acetate results in increased expression of CASP9 mRNA] (PMID 23906897)
- monoisoamyl-2,3-dimercaptosuccinate inhibits the reaction [sodium arsenite promotes the reaction [lead acetate results in increased expression of CASP9 mRNA]] (PMID 23906897)
- SB 203580 inhibits the reaction [[sodium arsenite co-treated with Cadmium Chloride co-treated with lead acetate] results in increased cleavage of CASP9 protein] (PMID 26396915)
- [sodium arsenite co-treated with Cadmium Chloride co-treated with lead acetate] results in increased cleavage of CASP9 protein (PMID 26396915)
- sodium arsenite promotes the reaction [lead acetate results in increased expression of CASP9 mRNA] (PMID 23906897)
- 3-nitropropionic acid affects the reaction [[lead acetate results in increased abundance of Lead] affects the reaction [Ethanol affects the expression of CAT protein]] (PMID 31550440)
- 3-nitropropionic acid affects the reaction [[lead acetate results in increased abundance of Lead] which affects the expression of CAT protein] (PMID 31550440)
- 5,7,3',4'-tetramethylluteolin inhibits the reaction [lead acetate results in decreased expression of CAT mRNA] (PMID 32208856)
- Amitrole affects the reaction [[lead acetate results in increased abundance of Lead] affects the reaction [Ethanol affects the expression of CAT protein]] (PMID 31550440)
- Amitrole affects the reaction [[lead acetate results in increased abundance of Lead] which affects the expression of CAT protein] (PMID 31550440)
- Biological Factors inhibits the reaction [lead acetate results in decreased activity of CAT protein] (PMID 30703413)
- [cadmium acetate co-treated with lead acetate] results in increased activity of CAT protein (PMID 16897041)
- CAT inhibits the reaction [[sodium arsenite co-treated with Cadmium Chloride co-treated with lead acetate] results in decreased expression of CDH1 mRNA] (PMID 39722890)
- CAT inhibits the reaction [[sodium arsenite co-treated with Cadmium Chloride co-treated with lead acetate] results in decreased expression of CDH1 protein] (PMID 39722890)
- CAT inhibits the reaction [[sodium arsenite co-treated with Cadmium Chloride co-treated with lead acetate] results in increased expression of CDH2 protein] (PMID 39722890)
- CAT inhibits the reaction [[sodium arsenite co-treated with Cadmium Chloride co-treated with lead acetate] results in increased expression of CHD2 mRNA] (PMID 39722890)
- CAT inhibits the reaction [[sodium arsenite co-treated with Cadmium Chloride co-treated with lead acetate] results in increased expression of SNAI1 mRNA] (PMID 39722890)
- CAT inhibits the reaction [[sodium arsenite co-treated with Cadmium Chloride co-treated with lead acetate] results in increased expression of SNAI1 protein] (PMID 39722890)
- CAT inhibits the reaction [[sodium arsenite co-treated with Cadmium Chloride co-treated with lead acetate] results in increased expression of VIM mRNA] (PMID 39722890)
- CAT inhibits the reaction [[sodium arsenite co-treated with Cadmium Chloride co-treated with lead acetate] results in increased expression of VIM protein] (PMID 39722890)
- CAT inhibits the reaction [[sodium arsenite co-treated with Cadmium Chloride co-treated with lead acetate] results in increased expression of ZEB1 mRNA] (PMID 39722890)
- CAT inhibits the reaction [[sodium arsenite co-treated with Cadmium Chloride co-treated with lead acetate] results in increased expression of ZEB1 protein] (PMID 39722890)
- Cholecalciferol inhibits the reaction [lead acetate results in decreased activity of CAT protein] (PMID 34051273)
- coenzyme Q10 inhibits the reaction [lead acetate results in decreased activity of CAT protein] (PMID 32116774)
- coenzyme Q10 inhibits the reaction [lead acetate results in decreased expression of CAT mRNA] (PMID 32116774)
- epigallocatechin gallate inhibits the reaction [lead acetate results in decreased activity of CAT protein] (PMID 31054310)
- Genistein inhibits the reaction [lead acetate results in decreased expression of CAT protein] (PMID 26797587)
- [lead acetate co-treated with Cadmium Chloride] results in decreased activity of CAT protein (PMID 24184865)
- lead acetate promotes the reaction [sodium arsenite results in decreased activity of CAT protein] (PMID 23906897, 30510688)
- lead acetate results in decreased expression of and results in decreased activity of CAT protein (PMID 26797587)
- [lead acetate results in increased abundance of Lead] affects the reaction [Ethanol affects the expression of CAT protein] (PMID 31550440)
- [lead acetate results in increased abundance of Lead] which affects the expression of CAT protein (PMID 31550440)
- [lead acetate results in increased abundance of Lead] which results in decreased activity of CAT protein (PMID 35307918, 35752206)
- lead acetate results in increased expression of and results in decreased activity of CAT protein (PMID 22197700)
- monoisoamyl-2,3-dimercaptosuccinate inhibits the reaction [lead acetate promotes the reaction [sodium arsenite results in decreased activity of CAT protein]] (PMID 23906897)
- monoisoamyl-2,3-dimercaptosuccinate inhibits the reaction [lead acetate results in decreased activity of CAT protein] (PMID 23906897)
- monoisoamyl-2,3-dimercaptosuccinate inhibits the reaction [sodium arsenite promotes the reaction [lead acetate results in decreased activity of CAT protein]] (PMID 23906897)
- naringenin inhibits the reaction [lead acetate results in decreased activity of CAT protein] (PMID 36807407)
- Plant Oils inhibits the reaction [lead acetate affects the activity of CAT protein] (PMID 30251767)
- Plant Preparations inhibits the reaction [lead acetate results in decreased activity of CAT protein] (PMID 30703413)
- Silybin inhibits the reaction [[lead acetate results in increased abundance of Lead] which results in decreased activity of CAT protein] (PMID 35752206)
- sinapinic acid inhibits the reaction [lead acetate results in decreased activity of CAT protein] (PMID 37471654)
- sinapinic acid inhibits the reaction [lead acetate results in decreased expression of CAT protein] (PMID 38530053)
- [sodium arsenite co-treated with Cadmium Chloride co-treated with lead acetate] results in decreased expression of CAT mRNA (PMID 39722890)
- sodium arsenite promotes the reaction [lead acetate results in decreased activity of CAT protein] (PMID 23906897, 30510688)
- [Zinc co-treated with Iron co-treated with Calcium] inhibits the reaction [lead acetate results in decreased expression of CAT protein] (PMID 22534743)
- CBL protein affects the reaction [lead acetate results in decreased expression of PDGFRA protein] (PMID 17298174)
- [lead acetate results in increased abundance of Lead] which results in increased expression of CBS mRNA (PMID 39276841)
- 2-(4-morpholinyl)-8-phenyl-4H-1-benzopyran-4-one inhibits the reaction [[lead acetate results in increased abundance of Lead] which results in increased expression of CCND1 protein] (PMID 18353414)
- [lead acetate results in increased abundance of Lead] which results in increased expression of CCND1 protein (PMID 18353414)
- Wortmannin inhibits the reaction [[lead acetate results in increased abundance of Lead] which results in increased expression of CCND1 protein] (PMID 18353414)
- [lead acetate results in increased abundance of Lead] which results in decreased expression of CD44 mRNA (PMID 36642386)
- [lead acetate results in increased abundance of Lead] which results in increased expression of CD63 protein (PMID 36840722)
- GCLC inhibits the reaction [[sodium arsenite co-treated with Cadmium Chloride co-treated with lead acetate] results in decreased expression of CDH1 mRNA] (PMID 39722890)
- GCLC inhibits the reaction [[sodium arsenite co-treated with Cadmium Chloride co-treated with lead acetate] results in decreased expression of CDH1 protein] (PMID 39722890)
- [sodium arsenite co-treated with Cadmium Chloride co-treated with lead acetate] results in decreased expression of CDH1 protein (PMID 39722890)
- [sodium arsenite co-treated with Cadmium Chloride co-treated with lead acetate] results in increased expression of CDH1 protein (PMID 39722890)
- GCLC inhibits the reaction [[sodium arsenite co-treated with Cadmium Chloride co-treated with lead acetate] results in increased expression of CDH2 protein] (PMID 39722890)
- 2-(2-amino-3-methoxyphenyl)-4H-1-benzopyran-4-one inhibits the reaction [[sodium arsenite co-treated with lead acetate co-treated with Cadmium Chloride] results in increased phosphorylation of CDK5 protein] (PMID 24481447)
- pyrazolanthrone inhibits the reaction [[sodium arsenite co-treated with lead acetate co-treated with Cadmium Chloride] results in increased phosphorylation of CDK5 protein] (PMID 24481447)
- [sodium arsenite co-treated with lead acetate co-treated with Cadmium Chloride] promotes the reaction [CDK5 protein results in increased phosphorylation of PPARG protein] (PMID 24481447)
- [sodium arsenite co-treated with lead acetate co-treated with Cadmium Chloride] results in increased phosphorylation of and results in increased activity of CDK5 protein (PMID 24481447)
- [lead acetate results in increased abundance of Lead] which results in decreased expression of CDKN1A protein (PMID 34350654)
- [lead acetate results in increased abundance of Lead] which results in increased expression of CDKN1A mRNA (PMID 39276841)
- [lead acetate results in increased abundance of Lead] which results in increased expression of CHAC1 mRNA (PMID 39276841)
- GCLC inhibits the reaction [[sodium arsenite co-treated with Cadmium Chloride co-treated with lead acetate] results in increased expression of CHD2 mRNA] (PMID 39722890)
- [lead acetate results in increased abundance of Lead] which results in increased expression of CHMP5 mRNA (PMID 39276841)
- Curcumin inhibits the reaction [lead acetate results in increased secretion of [CKM protein binds to CKB protein]] (PMID 21378372)
- lead acetate results in increased secretion of [CKM protein binds to CKB protein] (PMID 21378372)
- [sodium arsenite co-treated with lead acetate co-treated with Cadmium Chloride] results in decreased expression of CNP protein (PMID 23680456)
- [lead acetate results in increased abundance of Lead] which results in increased expression of COX1 mRNA (PMID 39276841)
- [lead acetate results in increased abundance of Lead] which results in increased expression of CP mRNA (PMID 39276841)
- [Zinc co-treated with Iron co-treated with Calcium] inhibits the reaction [lead acetate results in decreased expression of CP protein] (PMID 22534743)
- [lead acetate promotes the reaction [GRIN1 protein binds to GRIN2B protein]] which results in decreased phosphorylation of CREB1 protein (PMID 12480136)
- [lead acetate results in increased abundance of Lead] which results in decreased expression of CREB1 mRNA (PMID 33978298)
- [lead acetate results in increased abundance of Lead] which results in decreased phosphorylation of CREB1 protein (PMID 30905827, 33978298)
- Resveratrol inhibits the reaction [[lead acetate results in increased abundance of Lead] which results in decreased expression of CREB1 mRNA] (PMID 33978298)
- Resveratrol inhibits the reaction [[lead acetate results in increased abundance of Lead] which results in decreased phosphorylation of CREB1 protein] (PMID 33978298)
- Curcumin inhibits the reaction [lead acetate results in increased secretion of CRP protein] (PMID 21378372)
- sodium bisulfide inhibits the reaction [lead acetate results in decreased expression of CTH protein] (PMID 30980911)
- sodium boranocarbonate inhibits the reaction [lead acetate results in decreased expression of CTH protein] (PMID 30980911)
- [lead acetate results in increased abundance of Lead] which results in increased expression of CTSB mRNA (PMID 39276841)
- coenzyme Q10 inhibits the reaction [lead acetate results in increased expression of CYCS mRNA] (PMID 33856607)
- [cadmium acetate co-treated with lead acetate] results in decreased expression of CYP11A1 mRNA (PMID 21182167)
- epigallocatechin gallate inhibits the reaction [lead acetate results in decreased expression of CYP19A1 mRNA] (PMID 31054310)
- [lead acetate co-treated with Morphine] results in increased expression of DRD2 mRNA (PMID 23702354)
- [lead acetate co-treated with Morphine] results in increased expression of DRD2 protein (PMID 23702354)
- [lead acetate results in increased abundance of Lead] which results in increased expression of DUSP1 mRNA (PMID 36642386)
- Proanthocyanidins inhibits the reaction [lead acetate results in increased phosphorylation of EIF2AK3 protein] (PMID 25088297)
- sinapinic acid inhibits the reaction [lead acetate results in increased expression of EIF2AK3 mRNA] (PMID 38530053)
- Proanthocyanidins inhibits the reaction [lead acetate results in increased phosphorylation of EIF2S1 protein] (PMID 25088297)
- Proanthocyanidins inhibits the reaction [lead acetate results in increased phosphorylation of ERN1 protein] (PMID 25088297)
- sinapinic acid inhibits the reaction [lead acetate results in increased expression of ERN1 mRNA] (PMID 38530053)
- lead acetate affects the reaction [Amphetamine results in increased expression of FOS protein] (PMID 15111640)
- lead acetate inhibits the reaction [HSPA5 protein binds to FOS enhancer] (PMID 15111246)
- sinapinic acid affects the reaction [lead acetate results in decreased expression of FOXO1 mRNA] (PMID 38530053)
- Cholecalciferol inhibits the reaction [lead acetate results in decreased secretion of FSHB protein] (PMID 34051273)
- Deferoxamine inhibits the reaction [[lead acetate results in increased abundance of Lead] which results in increased expression of FTH1 mRNA] (PMID 39276841)
- Deferoxamine inhibits the reaction [[lead acetate results in increased abundance of Lead] which results in increased expression of FTH1 protein] (PMID 39276841)
- ferrostatin-1 promotes the reaction [[lead acetate results in increased abundance of Lead] which results in increased expression of FTH1 mRNA] (PMID 39276841)
- [lead acetate results in increased abundance of Lead] which results in increased expression of FTH1 mRNA (PMID 39276841)
- [lead acetate results in increased abundance of Lead] which results in increased expression of FTH1 protein (PMID 39276841)
- [lead acetate results in increased abundance of Lead] which results in increased expression of FXN mRNA (PMID 39276841)
- FYN protein affects the reaction [lead acetate results in decreased expression of PDGFRA protein] (PMID 17298174)
- [naringenin co-treated with lead acetate] results in decreased activity of G6PD protein (PMID 25228019)
- [lead acetate results in increased abundance of Lead] which results in increased expression of GAD2 protein (PMID 31785328)
- GCLC inhibits the reaction [[sodium arsenite co-treated with Cadmium Chloride co-treated with lead acetate] results in increased expression of SNAI1 mRNA] (PMID 39722890)
- GCLC inhibits the reaction [[sodium arsenite co-treated with Cadmium Chloride co-treated with lead acetate] results in increased expression of SNAI1 protein] (PMID 39722890)
- GCLC inhibits the reaction [[sodium arsenite co-treated with Cadmium Chloride co-treated with lead acetate] results in increased expression of VIM mRNA] (PMID 39722890)
- GCLC inhibits the reaction [[sodium arsenite co-treated with Cadmium Chloride co-treated with lead acetate] results in increased expression of VIM protein] (PMID 39722890)
- GCLC inhibits the reaction [[sodium arsenite co-treated with Cadmium Chloride co-treated with lead acetate] results in increased expression of ZEB1 mRNA] (PMID 39722890)
- GCLC inhibits the reaction [[sodium arsenite co-treated with Cadmium Chloride co-treated with lead acetate] results in increased expression of ZEB1 protein] (PMID 39722890)
- [lead acetate results in increased abundance of Lead] which results in increased expression of GCLC mRNA (PMID 39276841)
- [sodium arsenite co-treated with Cadmium Chloride co-treated with lead acetate] results in decreased expression of GCLC mRNA (PMID 39722890)
- [lead acetate results in increased abundance of Lead] which results in increased expression of GCLM mRNA (PMID 39276841)
- [Cadmium Chloride co-treated with sodium arsenite co-treated with lead acetate] results in decreased expression of GFAP protein (PMID 20829427)
- CR8 compound inhibits the reaction [[sodium arsenite co-treated with lead acetate co-treated with Cadmium Chloride] results in decreased expression of GFAP protein] (PMID 24481447)
- [lead acetate co-treated with Morphine] results in increased expression of GFAP mRNA (PMID 26478469)
- [sodium arsenite co-treated with Cadmium Chloride co-treated with lead acetate] results in increased expression of GFAP protein (PMID 26396915)
- [sodium arsenite co-treated with lead acetate co-treated with Cadmium Chloride] promotes the reaction [PPARG protein binds to GFAP promoter] (PMID 24481447)
- [sodium arsenite co-treated with lead acetate co-treated with Cadmium Chloride] results in decreased expression of GFAP mRNA (PMID 24481447)
- [sodium arsenite co-treated with lead acetate co-treated with Cadmium Chloride] results in decreased expression of GFAP protein (PMID 24481447)
- [[sodium arsenite co-treated with lead acetate co-treated with Cadmium Chloride] results in increased phosphorylation of and results in increased activity of PPARG protein] which results in decreased expression of GFAP protein (PMID 24481447)
- 2-(2-amino-3-methoxyphenyl)-4H-1-benzopyran-4-one inhibits the reaction [lead acetate results in decreased expression of GJA1 protein] (PMID 26926986)
- 3-methyladenine inhibits the reaction [[lead acetate results in increased abundance of Lead] which results in decreased expression of GJA1 protein] (PMID 33242459)
- Dasatinib promotes the reaction [lead acetate results in decreased expression of GJA1 protein] (PMID 26926986)
- GJA1 protein inhibits the reaction [Carbenoxolone results in decreased uptake of lead acetate] (PMID 26926986)
- GJA1 protein results in increased uptake of lead acetate (PMID 26926986)
- [lead acetate results in increased abundance of Lead] which results in decreased expression of and affects the localization of GJA1 protein (PMID 33242459)
- [lead acetate results in increased abundance of Lead] which results in decreased expression of and results in decreased phosphorylation of GJA1 protein (PMID 36925031)
- [lead acetate results in increased abundance of Lead] which results in decreased expression of GJA1 mRNA (PMID 36925031)
- Nimodipine inhibits the reaction [[lead acetate results in increased abundance of Lead] which results in decreased expression of and results in decreased phosphorylation of GJA1 protein] (PMID 36925031)
- Ro 31-8220 promotes the reaction [[lead acetate results in increased abundance of Lead] which results in decreased expression of and results in decreased phosphorylation of GJA1 protein] (PMID 36925031)
- Tetradecanoylphorbol Acetate inhibits the reaction [[lead acetate results in increased abundance of Lead] which results in decreased expression of and results in decreased phosphorylation of GJA1 protein] (PMID 36925031)
- [sodium arsenite co-treated with lead acetate co-treated with Cadmium Chloride] results in decreased expression of GLUL protein (PMID 23680456)
- 5,7,3',4'-tetramethylluteolin inhibits the reaction [lead acetate results in decreased expression of GPX1 mRNA] (PMID 32208856)
- [Cadmium Chloride co-treated with lead acetate co-treated with manganese chloride] results in increased activity of GPX1 protein (PMID 27599793)
- coenzyme Q10 inhibits the reaction [lead acetate results in decreased expression of GPX1 mRNA] (PMID 32116774)
- sinapinic acid inhibits the reaction [lead acetate results in decreased expression of GPX1 protein] (PMID 38530053)
- Deferoxamine inhibits the reaction [[lead acetate results in increased abundance of Lead] which results in decreased expression of GPX4 mRNA] (PMID 39276841)
- Deferoxamine inhibits the reaction [[lead acetate results in increased abundance of Lead] which results in decreased expression of GPX4 protein] (PMID 39276841)
- ferrostatin-1 inhibits the reaction [[lead acetate results in increased abundance of Lead] which results in decreased expression of GPX4 mRNA] (PMID 39276841)
- ferrostatin-1 inhibits the reaction [[lead acetate results in increased abundance of Lead] which results in decreased expression of GPX4 protein] (PMID 39276841)
- [lead acetate results in increased abundance of Lead] which results in decreased expression of GPX4 mRNA (PMID 36642386, 39276841)
- [lead acetate results in increased abundance of Lead] which results in decreased expression of GPX4 protein (PMID 36642386, 39276841)
- Choline analog inhibits the reaction [lead acetate results in decreased expression of GRIN1 mRNA] (PMID 20381573)
- Choline analog inhibits the reaction [lead acetate results in decreased expression of GRIN1 protein] (PMID 20381573)
- lead acetate promotes the reaction [GRIN1 protein binds to GRIN2B protein] (PMID 12480136)
- Choline analog affects the reaction [lead acetate results in decreased expression of GRIN2A mRNA] (PMID 20381573)
- asarone inhibits the reaction [[lead acetate results in increased abundance of Lead] which results in decreased expression of GRIN2B protein] (PMID 27936013)
- Choline analog affects the reaction [lead acetate results in decreased expression of GRIN2B mRNA] (PMID 20381573)
- [lead acetate results in increased abundance of Lead] which results in decreased expression of GRIN2B protein (PMID 27936013)
- 5,7,3',4'-tetramethylluteolin inhibits the reaction [lead acetate results in decreased expression of GSR mRNA] (PMID 32208856)
- Ascorbic Acid inhibits the reaction [[lead acetate results in increased abundance of Lead] which results in decreased activity of GSR protein] (PMID 32407874)
- coenzyme Q10 inhibits the reaction [lead acetate results in decreased activity of GSR protein] (PMID 32116774)
- coenzyme Q10 inhibits the reaction [lead acetate results in decreased expression of GSR mRNA] (PMID 32116774)
- ferulic acid inhibits the reaction [lead acetate results in increased activity of GSR protein] (PMID 25322819)
- lead acetate promotes the reaction [sodium arsenite results in decreased activity of GSR protein] (PMID 30510688)
- [lead acetate results in increased abundance of Lead] which results in decreased activity of GSR protein (PMID 32407874)
- sodium arsenite promotes the reaction [lead acetate results in decreased activity of GSR protein] (PMID 30510688)
- Ascorbic Acid inhibits the reaction [lead acetate results in decreased expression of GUCY1B1 protein] (PMID 11729227)
- cyclo(Trp-Asp-Pro-Val-Leu) inhibits the reaction [lead acetate results in decreased expression of GUCY1B1 protein] (PMID 16395254)
- [lead acetate results in increased abundance of Lead] which results in increased expression of HAMP mRNA (PMID 39276841)
- [lead acetate results in increased abundance of Lead] which results in decreased expression of HAP1 mRNA (PMID 30742882)
- [lead acetate results in increased abundance of Lead] which results in decreased expression of HAP1 protein (PMID 30742882)
- REST protein affects the reaction [[lead acetate results in increased abundance of Lead] which results in decreased expression of HAP1 mRNA] (PMID 30742882)
- REST protein affects the reaction [[lead acetate results in increased abundance of Lead] which results in decreased expression of HAP1 protein] (PMID 30742882)
- [lead acetate results in increased abundance of Lead] which results in increased expression of HAVCR1 protein (PMID 34350654)
- [lead acetate results in increased abundance of Lead] which results in increased expression of and affects the localization of HDAC4 protein (PMID 33080273)
- [lead acetate results in increased abundance of Lead] which results in increased expression of HDAC4 mRNA (PMID 33080273)
- [lead acetate results in increased abundance of Lead] which results in increased expression of HDAC4 protein (PMID 33080273)
- PPP1R12A protein affects the reaction [[lead acetate results in increased abundance of Lead] which affects the localization of HDAC4 protein] (PMID 33080273)
- copper protoporphyrin IX inhibits the reaction [lead acetate results in increased expression of HMGB1 mRNA] (PMID 29447957)
- zinc protoporphyrin promotes the reaction [lead acetate results in increased expression of HMGB1 mRNA] (PMID 29447957)
- 2-tert-butylhydroquinone promotes the reaction [[lead acetate results in increased abundance of Lead] which results in increased expression of HMOX1 protein] (PMID 30476502)
- 5,7,3',4'-tetramethylluteolin inhibits the reaction [lead acetate results in decreased expression of HMOX1 mRNA] (PMID 32208856)
- coenzyme Q10 inhibits the reaction [lead acetate results in increased expression of HMOX1 mRNA] (PMID 32116774)
- coenzyme Q10 inhibits the reaction [lead acetate results in increased expression of HMOX1 protein] (PMID 32116774)
- copper protoporphyrin IX promotes the reaction [lead acetate results in increased expression of HMOX1 mRNA] (PMID 29447957)
- Deferoxamine inhibits the reaction [[lead acetate results in increased abundance of Lead] which results in increased expression of HMOX1 mRNA] (PMID 39276841)
- Deferoxamine inhibits the reaction [[lead acetate results in increased abundance of Lead] which results in increased expression of HMOX1 protein] (PMID 39276841)
- ferrostatin-1 inhibits the reaction [[lead acetate results in increased abundance of Lead] which results in increased expression of HMOX1 mRNA] (PMID 39276841)
